EC 3.1.3.49: [pyruvate kinase]-phosphatase (BRENDA)
Reaction: [pyruvate kinase] phosphate + H2O = [pyruvate kinase] + phosphate
Class: Hydrolases > Acting on ester bonds > Phosphoric-monoester hydrolases
Synonyms: phosphatase, pyruvate kinase, pyruvate kinase phosphatase
KEGG pathways: Biosynthesis of secondary metabolites; Purine metabolism

Protein in Busycotypus canaliculatus: studied in [Brooks 1996]
Substrates and products in Busycotypus canaliculatus: ADP + H2O -> AMP + phosphate [Brooks 1996]; ATP + H2O -> ADP + phosphate [Brooks 1996]; GTP + H2O -> GDP + phosphate [Brooks 1996]; [pyruvate kinase] phosphate + H2O -> pyruvate kinase + phosphate [Brooks 1996]
Metals and ions in Busycotypus canaliculatus: Mg2+ (required, Km: 0.0079 mM) [Brooks 1996]
Inhibitors (-) in Busycotypus canaliculatus: Ca2+ (at high concentrations) [Brooks 1996]; Mg2+ (at high concentration, IC50: 2.3 mM) [Brooks 1996]
IC50 in Busycotypus canaliculatus: 2.3 mM for Mg2+ (at high concentration, IC50: 2.3 mM) [Brooks 1996]
Source tissue in Busycotypus canaliculatus: foot muscle [Brooks 1996]
pH optimum in Busycotypus canaliculatus: 6.5 [Brooks 1996]
pH range in Busycotypus canaliculatus: 5.5-8 (pH 5.5: about 25% of maximal activity, pH 8.0: about 15% of maximal activity) [Brooks 1996]

Protein in Rattus norvegicus: studied in [Jett 1981, Lopez-Alarcon 1986]
Natural substrates and products in Rattus norvegicus: [pyruvate kinase] phosphate + H2O -> pyruvate kinase + phosphate (reactivation of pyruvate kinase by dephosphorylation) [Jett 1981]
Substrates and products in Rattus norvegicus: [pyruvate kinase] phosphate + H2O -> pyruvate kinase + phosphate [Jett 1981, Lopez-Alarcon 1986]
Metals and ions in Rattus norvegicus: Mg2+ (MgCl2, highly dependent on) [Jett 1981]
Activators (+) in Rattus norvegicus: Insulin (stimulates) [Lopez-Alarcon 1986]
Source tissue in Rattus norvegicus: liver [Jett 1981]; hepatocyte [Lopez-Alarcon 1986]

References:
[Brooks 1996] Brooks, S.P.J.; Storey, K.B. Purification and characterization of a protein phosphatase that dephosphorylates pyruvate kinase in an anoxia tolerant animal (1996), Biochem. Mol. Biol. Int., 38, 1223-1234.
[Jett 1981] Jett, M.F.; Hue, L.; Hers, H.G. Pyruvate kinase phosphatase (1981), FEBS Lett., 132, 183-186.
[Lopez-Alarcon 1986] Lopez-Alarcon, L.; Mojena, M.; Monge, L.; Feliu, J.E. Stimulation of pyruvate kinase phosphatase activity by insulin in isolated rat hepatocytes (1986), Biochem. Biophys. Res. Commun., 134, 292-298.